Organism: Homo sapiens

Regulation collected from pathway and interaction resources:
- AR (Androgen receptor) regulates transcription of [this gene product] [HTRIdb; PMID 20610535]

Intercellular roles and location: ecm, secreted, transmembrane

Target: PKD1L1-AS1
Identifier: Q9H7B7
Protein name: Putative uncharacterized protein PKD1L1-AS1